CLCC1 (Homo sapiens): relations recorded in HumanCyc
Pathway Commons derived these pairs by rule from the database's reactions. Any PMIDs belong to those reactions, and may not test the pair.

CLCC1 catalyses a step that follows the step catalysed by SLC4A10; SLC4A8 [PMID 11133997].
CLCC1 catalyses a step that precedes the step catalysed by CLCN6; SLC4A10; SLC4A8 [PMID 11133997].
CLCC1 controls transport of the chemical chloride.